Inositol 1,2,3,5,6-pentakisphosphate (cpd02788) in ModelSEED biochemistry

formula C6H7O21P5, charge -10, mass 575.0; SMILES O=P([O-])([O-])O[C@@H]1[C@@H](OP(=O)([O-])[O-])[C@H](OP(=O)([O-])[O-])[C@@H](O)[C@H](OP(=O)([O-])[O-])[C@@H]1OP(=O)([O-])[O-]; InChIKey CTPQAXVNYGZUAJ-PTQMNWPWSA-D

Synonyms: 1-myo-inositol (1,2,3,4,5)-pentakisphosphate; 1D-myo-inositol (1,2,3,4,5)-pentakisphosphate; 1D-myo-Inositol 1,2,3,4,5-pentakisphosphate; 1D-myo-Inositol 1,2,3,5,6-pentakisphosphate; 1D-myo-inositol 1,2,3,4,5-pentakisphosphate; 1L-myo-inositol (1,2,3,4,5)-pentakisphosphate; 1L-myo-Inositol 1,2,3,4,5-pentakisphosphate; myo-inositol (1,2,3,4,5)-pentakisphosphate

KEGG C04579; MetaCyc MI-PENTAKISPHOSPHATE; ChEBI 177294; BiGG mi12356p

Formed in:
- H2O + Phytate <=> Phosphate + Inositol 1,2,3,5,6-pentakisphosphate (rxn02418, EC 3.1.3.26, 3.1.3.62)
- Inositol 1,2,3,5,6-pentakisphosphate [inside] <=> Inositol 1,2,3,5,6-pentakisphosphate [outside] (rxn32135)
Consumed in:
- H2O + Inositol 1,2,3,5,6-pentakisphosphate <=> Phosphate + 1D-myo-inositol (1,2,3,4) tetrakisphosphate (rxn24279)
- H2O + Inositol 1,2,3,5,6-pentakisphosphate <=> Phosphate + 1D-myo-inositol (1,2,5,6) tetrakisphosphate (rxn30887)
- H2O + Inositol 1,2,3,5,6-pentakisphosphate <=> Phosphate + 1D-myo-inositol (1,2,3,6) tetrakisphosphate (rxn30892)
- H2O + Inositol 1,2,3,5,6-pentakisphosphate <=> Phosphate + 1D-myo-inositol (2,3,4,5) tetrakisphosphate (rxn47699)